Type: protein
Organism: Homo sapiens

Targets:
[this protein] increases the expression of HOXA9 by transcriptional regulation. PMID 27708339
[this protein] increases the expression of PTEN by transcriptional regulation. PMID 27121319
[this protein] increases the expression of SLIT2 by transcriptional regulation. PMID 27708339
[this protein] increases the expression of ZNF382 by transcriptional regulation. PMID 27708339

Regulator: TET1
Identifier: Q8NFU7
Protein name: Methylcytosine dioxygenase TET1